1D-myo-inositol hexakisphosphate biosynthesis II (mammalian)

Organisms with evidence: Saccharomyces cerevisiae, Homo sapiens, Arabidopsis thaliana
Source: MetaCyc

Reaction steps:
1. D-myo-inositol (1,4,5)-trisphosphate + ATP => H+ + D-myo-inositol (1,3,4,5)-tetrakisphosphate + ADP (EC 2.7.1.127; 2.7.1.127-RXN)
   enzyme: inositol-1,4,5-trisphosphate 3-kinase [Saccharomyces cerevisiae], encoded by IPK2 (YDR173C)
   enzyme: 1-D-myo-inositol-1,4,5-trisphosphate 3-kinase [Homo sapiens], encoded by ITPKB (P27987); activated by Ca2+
   enzyme: inositol 1,4,5-trisphosphate 3-kinase [Homo sapiens], encoded by ITPKC (Q96DU7); activated by Ca2+
   enzyme: inositol 1,4,5-trisphosphate 3-kinase [Homo sapiens], encoded by IPMK (Q8NFU5); located in nuclear lumen
   enzyme: 1-D-myo-inositol-trisphosphate 3-kinase [Homo sapiens], encoded by ITPKA (P23677); activated by Ca2+
2. D-myo-inositol (1,3,4,5)-tetrakisphosphate + H2O => D-myo-inositol (1,3,4)-trisphosphate + phosphate (EC 3.1.3.56; RXN-8730)
   enzyme: D-myo-inositol (1,3,4,5)-tetrakisphosphate 5-phosphatase [Arabidopsis thaliana], encoded by IP5P1 (At1g34120)
   enzyme: inositol-1,3,4,5tetrakisphosphate 5-phosphatase [Homo sapiens], encoded by INPP5J (Q15735)
   enzyme: inositol-1,3,4,5-tetrakisphosphate 5-phosphatase [Homo sapiens], encoded by INPP5B (P32019), INPPL1 (O15357), SYNJ1 (O43426), INPP5K (Q9BT40), SYNJ2 (O15056)
   enzyme: inositol-1,3,4,5-tetrakisphosphate 5-phosphatase [Homo sapiens], encoded by OCRL (Q01968); located in Golgi vesicle
   enzyme: inositol-1,3,4,5-tetrakisphosphate 5-phosphatase [Homo sapiens], encoded by INPP5D (Q92835); inhibited by 2,3-diphospho-D-glycerate, p-hydroxymercuribenzoate
   enzyme: inositol-1,3,4,5-tetrakisphosphate 5-phosphatase [Homo sapiens], encoded by INPP5A (Q14642); activated by Mg2+ (allosteric); inhibited by 2,3-diphospho-D-glycerate
3. D-myo-inositol (1,3,4)-trisphosphate + ATP => H+ + D-myo-inositol (1,3,4,6)-tetrakisphosphate + ADP (EC 2.7.1.159; 2.7.1.133-RXN)
   enzyme: inositol 1,3,4-triphosphate 6 kinase [Homo sapiens], encoded by ITPK1 (Q13572)
   enzyme: Ins(1,3,4)P3 6-kinase [Arabidopsis thaliana], encoded by ITPK1 (At5g16760)
4. D-myo-inositol (1,3,4,6)-tetrakisphosphate + ATP => H+ + D-myo-inositol 1,3,4,5,6-pentakisphosphate + ADP (EC 2.7.1.140; 2.7.1.140-RXN)
   enzyme: inositol 1,3,4,6-tetrakisphosphate 5-kinase [Homo sapiens], encoded by IPMK (Q8NFU5); located in nuclear lumen
   enzyme: inositol-1,3,4,6-tetrakis phosphate 5-kinase, gene not recorded
   enzyme: myo-inositol-1,3,4,6-tetrakisphosphate 5-kinase [Arabidopsis thaliana], encoded by IPK2β (At5g61760)
   enzyme: myo-inositol-1,3,4,-tetrakisphosphate 5-kinase [Arabidopsis thaliana], encoded by IPK2α (At5g07370)
5. ATP + D-myo-inositol 1,3,4,5,6-pentakisphosphate => ADP + phytate + H+ (EC 2.7.1.158; RXN-7163)
   enzyme: inositol-1,3,4,5,6-pentakisphosphate 2-kinase [Homo sapiens], encoded by IPPK (Q9H8X2)
   enzyme: D-myo-inositol (1,3,4,5,6)-pentakisphosphate 2-kinase, gene not recorded (protein polyphosphate 2-kinase)
   enzyme: Ins(1,3,4,5,6)P5 2-kinase, gene not recorded; inhibited by Ca2+, potassium chloride
   enzyme: inositol (1,3,4,5,6)-pentakisphosphate 2-kinase [Saccharomyces cerevisiae], encoded by IPK1 (YDR315C)
   enzyme: inositol (1,3,4,5,6)-pentakisphosphate 2-kinase [Arabidopsis thaliana], encoded by IPK1

Genes (20): IPK2, ITPKB, ITPKC, IPMK, ITPKA, IP5P1, INPP5J, INPP5B, INPPL1, SYNJ1, INPP5K, OCRL, INPP5D, INPP5A, SYNJ2, ITPK1, IPK2β, IPK2α, IPPK, IPK1

Identifier: PWY-6362
Synonyms: phytate biosynthesis
Pathway class: Phytate Biosynthesis
Part of: superpathway of inositol phosphate compounds
Expected taxonomic range: Metazoa
Key reactions: inositol (1,3,4,5,6)-pentakisphosphate 2-kinase
